MNXR131590: purine-nucleoside phosphorylase

Reaction: inosine (MNXM1103335) + arsenate (MNXM1137656) = alpha-D-Ribose 1-arsenate (MNXM166960) + hypoxanthine (MNXM732487)
Not balanced or not checked.
Compounds:
- inosine (MNXM1103335; chebi:17596), C10H12N4O5, charge 0, SMILES OC[C@H]1O[C@@H](N2C=NC3=C2N=CN=C3O)[C@H](O)[C@@H]1O
- arsenate (MNXM1137656; chebi:48597), HAsO4, charge -2, SMILES [H]O[As](=O)([O-])[O-]
- alpha-D-Ribose 1-arsenate (MNXM166960; sabiorkM:28131)
- hypoxanthine (MNXM732487; chebi:17368), C5H4N4O, charge 0, SMILES O=C1NC=NC2=C1NC=N2
EC numbers: 2.4.2.1 (purine-nucleoside phosphorylase)

The same reaction in each source database:
- SABIO-RK 12912: Inosine + Arsenate = Hypoxanthine + alpha-D-Ribose 1-arsenate
